Pathway figure: Melatonin molecular signaling pathways in Plasmodium
Paper: Melatonin Signaling and Its Modulation of PfNF-YB Transcription Factor Expression in Plasmodium falciparum. Wânia Rezende Lima, et al. Int J Mol Sci. 2013 Jul;14(7):13704-13718. PMC3742212, F1

Caption: Melatonin molecular signaling pathways in Plasmodium. Melatonin (MLT) crosses the erythrocyte (RBC) surface membrane (EM) and the parasitophorous vacuolar membrane (PVM) into the parasitophorous vacuole (PV). Plasmodium senses MLT from the RBC and a cascade of signaling is initiated through an as yet unidentified melatonin receptor located in the parasite plasma membrane (PM) (?). Melatonin signaling activates phospholipase C (PLC) that induces the production of inositol triphosphate (IP3). IP3 is able to mobilize intracellular Ca2+ from the endoplasmic reticulum (ER) leading to a rise in cytosolic Ca2+ concentration through open ER-localized IP3-sensitive Ca2+ channels. In addition, melatonin signaling activates adenylyl cyclase (AC) producing an increase in cAMP level and further activation of protein kinase A (PKA). PKA is involved in controlling the balance of gene expression in the nucleus (N). Melatonin is also implicated in the activation of gene transcription for the UPS (ubiquitin proteasome system) machinery. Protein kinase 7 (PfPK7) seems to participate in the melatonin signaling pathway since parasites with a knockout of this kinase are not responsive to melatonin treatment, as measured by parasite intraerythrocytic stage distribution and activation of a subset of genes involved in UPS. However, how PfPK7 plays its role in melatonin signaling has not been identified yet. Most recently, it has been shown that melatonin increases ubiquitination of PfNF-YB transcription factor and increases its expression.
